Ortholog: succinyl-CoA---D-citramalate CoA-transferase
KEGG ortholog K18313
Symbol: sct
EC: 2.8.3.20

Reactions catalysed
* Succinyl-CoA + (R)-2-Methylmalate <=> Succinate + (3R)-Citramalyl-CoA (R10640)
* Succinyl-CoA + (R)-Malate <=> Succinate + (R)-Malyl-CoA (R10641)

Functional classification
* KEGG Orthology (KO) > Not Included in Pathway or Brite > Unclassified: metabolism > Enzymes with EC numbers
* Enzymes > 2. Transferases > 2.8  Transferring sulfur-containing groups > 2.8.3  CoA-transferases > 2.8.3.20  succinyl-CoA---D-citramalate CoA-transferase

Genes in model organisms
* Pseudomonas aeruginosa PAO1: PA3733

Cross-references
* COG: COG1804
* GO: 0043961

References
* Friedmann S et al. Properties of succinyl-coenzyme A:D-citramalate coenzyme A transferase and its role in the autotrophic 3-hydroxypropionate cycle of Chloroflexus aurantiacus. J Bacteriol 188:6460-8 (2006) PMID:16952935
